Pathway figure: MAPK signaling pathways generated by GenMAPP
Paper: Transcriptome and expression profiling analysis revealed changes of multiple signaling pathways involved in immunity in the large yellow croaker during Aeromonas hydrophila infection. Yinnan Mu, et al. BMC Genomics. 2010;11:506-506. PMC2997002, Figure 3
Candidate Homo sapiens genes, from OCR of the figure and alias matching: IKBKG, MAPT, BDNF, PRKCE, PRKCH, BRAF, ELK1, KRAS, SRF, SOS2, RAN, GNAT2, RAC2, PAK2, JUND, LAP, TES, CASP2, PRKCD, GCK, SET, CD14

Caption: The MAPK signaling pathways generated by GenMAPP. The map-based pathway was made using the GenMAPP software package. A total of 4004 Mus musculus homologs were used to create the GenMAPP. Mus musculus homologs were identified by searching the 8216 unigenes against the zebrafish RefSeq data downloaded from the UCSC website and then the database of HomoloGene at the NCBI. Red indicates significantly increased expression; pink, not remarkably increased expression; blue, significantly decreased expression; cyan, not remarkably decreased expression; and gray, unchanged expression. White denotes genes that were not identified in the expression profile analysis.
